Target: selectin E (CD62E)
Class: protein
Family: CD molecules
Genes: human SELE; mouse Sele; rat Sele

Ligands:
uproleselan (antagonist; pIC50 5.8; human; PMID 33477563)
uproleselan (antagonist; pKd 6.3; human; PMID 33477563)